Lipid IV(A) biosynthesis in Paramagnetospirillum magneticum (strain ATCC 700264 / AMB-1) (Magnetospirillum magneticum)

Class: Glycolipid biosynthesis

Sub-pathway: lipid IV(A) from (3R)-3-hydroxytetradecanoyl-[acyl-carrier-protein] and UDP-N-acetyl-alpha-D-glucosamine
Step 2 of 6: UDP-3-O-acyl-N-acetylglucosamine deacetylase, gene lpxC (amb3855), UniProt Q2W0G6, EC 3.5.1.108
  a UDP-3-O-[(3R)-3-hydroxyacyl]-N-acetyl-alpha-D-glucosamine + H2O = a UDP-3-O-[(3R)-3-hydroxyacyl]-alpha-D-glucosamine + acetate [RHEA:67816]
  Cofactors: Zn(2+)
  Evidence for the pathway: by sequence model
Step 6 of 6: Tetraacyldisaccharide 4'-kinase, gene lpxK (amb4093), UniProt Q2VZS8, EC 2.7.1.130
  a lipid A disaccharide + ATP = a lipid IVA + ADP + H(+) [RHEA:67840]
  Function: Transfers the gamma-phosphate of ATP to the 4'-position of a tetraacyldisaccharide 1-phosphate intermediate (termed DS-1-P) to form tetraacyldisaccharide 1,4'-bis-phosphate (lipid IVA).
  Evidence for the pathway: by sequence model
